Reaction: 4-amino-4-deoxychorismate + NH4(+) + 2 L-glutamate = chorismate + 2 L-glutamine + H2O
Mass and charge balanced.
Compounds:
- 4-amino-4-deoxychorismate (MNXM1458; chebi:58406), C10H10NO5, charge -1, SMILES C=C(O[C@@H]1C=C(C(=O)[O-])C=C[C@H]1[NH3+])C(=O)[O-]
- NH4(+) (MNXM729302; chebi:28938), H4N, charge 1, SMILES [H][N+]([H])([H])[H]
- L-glutamate (MNXM741173; chebi:29985), C5H8NO4, charge -1, SMILES [NH3+][C@@H](CCC(=O)[O-])C(=O)[O-]
- chorismate (MNXM337; chebi:29748), C10H8O6, charge -2, SMILES C=C(O[C@@H]1C=C(C(=O)[O-])C=C[C@H]1O)C(=O)[O-]
- L-glutamine (MNXM37; chebi:58359), C5H10N2O3, charge 0, SMILES NC(=O)CC[C@H]([NH3+])C(=O)[O-]
- H2O (WATER; mnx:WATER), H2O, charge 0, SMILES [H]O[H]

The same reaction in each source database:
- KEGG: Chorismate + 2 L-Glutamine + H2O <=> 4-Amino-4-deoxychorismate + 2 L-Glutamate + Ammonia
- MetaCyc: chorismate + 2 L-glutamine + H2O => 4-amino-4-deoxychorismate + 2 L-glutamate + ammonia + H+
- Rhea: chorismate + 2 L-glutamine + H2O = 4-amino-4-deoxychorismate + 2 L-glutamate + NH4(+)

Names: chorismate:L-glutamine aminotransferase (2-amino-4-deoxychorismate-forming); (2-amino-4-deoxy-chorismate-forming); 4-amino-4-deoxychorismate synthase (2-amino-4-deoxychorismate-forming)
EC numbers: 2.6.1.123 (4-amino-4-deoxychorismate synthase (2-amino-4-deoxychorismate-forming))
Source identifiers: KEGG R12939, MetaCyc RXN-22440, Rhea 69528
MetaNetX MNXR193916
